Nrk (MGI:MGI:1351326)
GO-CAM causal activity model. Organism: Mus musculus.

Annotated activities:
- Nrk acts causally upstream of or within regulation of spongiotrophoblast cell proliferation [mutant phenotype: PMID 21715335]
- Nrk acts causally upstream of or within positive regulation of JNK cascade [direct assay: PMID 10801798]
- Nrk acts causally upstream of or within negative regulation of cell population proliferation [mutant phenotype: PMID 21715335]
- Nrk acts causally upstream of or within parturition [mutant phenotype: PMID 21715335]
- Nrk has protein kinase activity [sequence alignment: PMID 10559491]